Pathway figure: Possible cell-cycle checkpoint pathways in centrosomal (centriolar) integrity or morphology
Paper: Mechanisms of ciliogenesis suppression in dividing cells. Hidemasa Goto, et al. Cell Mol Life Sci. 2017;74(5):881-890. PMC5306231, Fig. 2
Possible Homo sapiens genes, matched automatically to the figure's text: NDEL1, PLK4, USP28

Caption: Possible cell-cycle checkpoint pathways in centrosomal (centriolar) integrity or morphology. Loss of centrosomal integrity by knockdown of centrosomal components activates p38–p53–p21 pathway. The existence of extra centrosome induced by cytokinetic failure activates Hippo signaling pathway, resulting in p53 stabilization. Impairment of centriolar duplication by PLK4 inhibition activates USP28–53BP1–p53–p21 pathway. Ciliogenesis induced by the knockdown of trichoplein or Ndel1 in proliferating cells results in the elevation of p27. P21 or p27 may suppress CDK activities, resulting in cell-cycle arrest
